The Bacterial/Archaeal Nanocompartment Encapsulin Shell Protein6 (BANC-SP6) Family (TC 1.S.11)
============================================================

Transporter Classification Database family. Class 1: Channels/Pores; subclass 1.S: .

The Bacterial/Archaeal Nanocompartment Encapsulin Shell Protein6 (BANC-SP6) Family

Encapsulin shell proteins are in a type 4 A-domain encapsulin nanocompartment system. Its cargo may be glyceraldehyde-3-phosphate dehydrogenase (AC P61879). This protein is under TC# 1.S.11.1.1.